# centlein
KEGG ortholog K16467
Symbol: CNTLN

Functional classification
KEGG Orthology (KO) > Brite Hierarchies > Protein families: genetic information processing > Chromosome and associated proteins
Chromosome and associated proteins > Eukaryotic type > Centrosome formation proteins > Centriole proteins

Genes in model organisms
Homo sapiens (human): CNTLN
Mus musculus (house mouse): Cntln
Rattus norvegicus (rat): Cntln
Danio rerio (zebrafish): cntln

References
Makino K et al. Identification and characterization of the novel centrosomal protein centlein. Biochem Biophys Res Commun 366:958-62 (2008) PMID:18086554
